(22S)-22-hydroxycampesterol + reduced [NADPH--hemoprotein reductase] + O2 = (22R,23R)-22,23-dihydroxycampesterol + oxidized [NADPH--hemoprotein reductase] + H2O + H(+)
Rhea reaction RHEA:69827

Left side:
- (22S)-22-hydroxycampesterol: CHEBI:72331; formula C28H48O2, charge 0; SMILES CC(C)[C@H](C)C[C@H](O)[C@@H](C)[C@H]1CC[C@H]2[C@@H]3CC=C4C[C@@H](O)CC[C@]4(C)[C@H]3CC[C@]12C
- reduced [NADPH--hemoprotein reductase]: GENERIC:11964; reactive part FMNH2 (CHEBI:57618)
- O2 [dioxygen]: CHEBI:15379; formula O2, charge 0; SMILES O=O
Right side:
- (22R,23R)-22,23-dihydroxycampesterol: CHEBI:80401; formula C28H48O3, charge 0; SMILES CC(C)[C@H](C)[C@@H](O)[C@H](O)[C@@H](C)[C@H]1CC[C@H]2[C@@H]3CC=C4C[C@@H](O)CC[C@]4(C)[C@H]3CC[C@]12C
- oxidized [NADPH--hemoprotein reductase]: GENERIC:11965; reactive part FMN (CHEBI:58210)
- H2O [water]: CHEBI:15377; formula H2O, charge 0; SMILES O
- H(+) [hydron]: CHEBI:15378; formula H, charge 1; SMILES [H+]
Reaction SMILES (left to right): [H][C@@]12C/C=C3/C[C@@H](O)CC[C@]3(C)[C@@]1([H])CC[C@@]1(C)[C@@]2([H])CC[C@]1([H])[C@H](C)[C@@H](O)C[C@@H](C)C(C)C.CC1=C(C)C=C2C(=C1)NC1=C(NC(=O)NC1=O)N2C[C@H](O)[C@H](O)[C@H](O)COP(=O)([O-])[O-].O=O>>[H][C@@]12C/C=C3/C[C@@H](O)CC[C@]3(C)[C@@]1([H])CC[C@@]1(C)[C@@]2([H])CC[C@]1([H])[C@H](C)[C@@H](O)[C@H](O)[C@@H](C)C(C)C.CC1=C(C)C=C2C(=C1)/N=C1/C(=O)[N-]C(=O)N=C1N2C[C@H](O)[C@H](O)[C@H](O)COP(=O)([O-])[O-].[H]O[H].[H+]
Status: approved, chemically balanced.
Cross-references: MetaCyc RXN-11529; KEGG R07786

Literature: PMID:17138693
